(25R)-3beta,4beta-dihydroxycholest-5-en-26-al (cpd41492) in ModelSEED biochemistry

formula C27H44O3, charge 0; SMILES C[C@H](CCC[C@@H](C)C=O)[C@H]1CC[C@H]2[C@@H]3CC=C4[C@@H](O)[C@@H](O)CC[C@]4(C)[C@H]3CC[C@]12C; InChIKey MHAIQEGJDLCDNU-KUYJPBLDSA-N

Synonyms: (3beta,4beta,25R)-3,4-dihydroxycholest-5-en-26-al

ChEBI 86115

Formed in:
- O2 + 2 H+ + 2 Reduced adrenodoxin + (25R)-4beta,26-dihydroxycholesterol <=> 2 H2O + 2 Oxidized adrenodoxin + (25R)-3beta,4beta-dihydroxycholest-5-en-26-al (rxn52283)
Consumed in:
- O2 + H+ + 2 Reduced adrenodoxin + (25R)-3beta,4beta-dihydroxycholest-5-en-26-al <=> H2O + 2 Oxidized adrenodoxin + (25R)-3beta,4beta-dihydroxycholest-5-en-26-oate (rxn52284)